# Scribble_complex_DLG2-LLGL1_variant
Type: complex
Organism: Homo sapiens
Identifier: SIGNOR-C510
Members: SCRIB, LLGL1, DLG2

Curated causal relations that act on it:
1. DLG2 (MAGUK scaffold protein DLG2) is a component of Scribble_complex_DLG2-LLGL1_variant (complex).
  Evidence (PMID 23397623; Homo sapiens): The Scribble polarity complex or module is one of the three polarity modules that regulate cell polarity in multiple epithelia including blood-tissue barriers. This protein complex is composed of Scribble, Lethal giant larvae (Lgl) and Discs large (Dlg), which are well conserved across species from fruitflies and worms to mammals.
2. LLGL1 (Lethal(2) giant larvae protein homolog 1) is a component of Scribble_complex_DLG2-LLGL1_variant (complex).
  Evidence (PMID 23397623; Homo sapiens): The Scribble polarity complex or module is one of the three polarity modules that regulate cell polarity in multiple epithelia including blood-tissue barriers. This protein complex is composed of Scribble, Lethal giant larvae (Lgl) and Discs large (Dlg), which are well conserved across species from fruitflies and worms to mammals.
3. SCRIB (Protein scribble homolog) is a component of Scribble_complex_DLG2-LLGL1_variant (complex).
  Evidence (PMID 23397623; Homo sapiens): The Scribble polarity complex or module is one of the three polarity modules that regulate cell polarity in multiple epithelia including blood-tissue barriers. This protein complex is composed of Scribble, Lethal giant larvae (Lgl) and Discs large (Dlg), which are well conserved across species from fruitflies and worms to mammals.